tiparp (ZFIN:ZDB-GENE-031002-47)
GO-CAM causal activity model. Organism: Danio rerio.

Annotated activities:
- tiparp acts causally upstream of or within cellular response to xenobiotic stimulus [direct assay: PMID 18618001]
Other statements:
- tiparp has no recorded location [no data found: GO_REF:0000015]